# AATK (lemur tail kinase 1)

Organism: Homo sapiens
Source: PhosphoSitePlus kinase-substrate dataset
Notation: residue and position, then seven residues on each side, with modifiable residues in lower case

Substrates (1):
- TP53 (tumor protein p53): S366 PGGsRAHssHLkskk (in vivo and in vitro)
